Pathway figure: Liver macrophages in liver fibrosis repair
Paper: The role of macrophages in liver fibrosis: composition, heterogeneity, and therapeutic strategies. Xiaocao Ma, et al. Front Immunol. 2024;15(NA). PMC11616179, F2
Automatic matches of the figure's words to Homo sapiens gene names (unchecked): STAT3, MMP9, MMP12, MMP13

Caption: The role of liver macrophages in liver fibrosis repair. Apart from KCs, MoMφs play a crucial regulatory role in liver inflammation and fibrosis. When the liver suffers from external damage, a substantial influx of peripheral monocytes can be recruited to the liver and subsequently differentiate into mature Ly-6Chi subgroup macrophages. These Ly-6Chi subgroup macrophages exhibit pro-inflammatory and pro-fibrotic characteristics. In the stage of liver injury repair, Ly-6Chi subgroup macrophages can be transformed into Ly-6Clo subgroup macrophages by activating STAT3/IL-10/IL-6 signaling pathway, and then engulfing hepatocyte fragments. Ly-6Clo subgroup macrophages can promote ECM degradation by secreting MMP9, MMP12, and MMP13. Ly-6Clo subgroup macrophages can also induce the apoptosis of activated HSCs by expressing TRAIL, thus inhibiting the formation of liver collagen and accelerating the repair process of liver fibrosis
